Synthesis of a novel polycyclic ring scaffold with antimitotic properties via a selective domino Heck–Suzuki reaction
Synthesis of a novel polycyclic ring scaffold with antimitotic properties via a selective domino Heck–Suzuki reaction †Electronic supplementary information (ESI) available: Full experimental details, 1H and 13C NMR spectra and X-ray crystallographic data for compound 4d. CCDC 936207. For ESI and crystallographic data in CIF or other electronic format see DOI: 10.1039/c4sc02547d Click here for additional data file. Click here for additional data file.  . Esther Alza, et al. Chem Sci. 2015 Jan 1;6(1):390-396. PMC5586250, SF3

. Proposed reaction mechanism pathways for the domino Heck–Suzuki process (black) and the direct Suzuki reaction (competing reaction pathway shown in blue).
